Pathway: IMP biosynthesis via de novo pathway
Organism: Nitrobacter hamburgensis (strain DSM 10229 / NCIMB 13809 / X14)

Class: Purine metabolism

Sub-pathway: 5-amino-1-(5-phospho-D-ribosyl)imidazole from N(2)-formyl-N(1)-(5-phospho-D-ribosyl)glycinamide
Step 1 of 2: Phosphoribosylformylglycinamidine synthase subunit PurL, gene purL (Nham_1636), UniProt Q1QMU2, EC 6.3.5.3
  N(2)-formyl-N(1)-(5-phospho-beta-D-ribosyl)glycinamide + L-glutamine + ATP + H2O = 2-formamido-N(1)-(5-O-phospho-beta-D-ribosyl)acetamidine + L-glutamate + ADP + phosphate + H(+) [RHEA:17129]
  Location: Cytoplasm
  Function: Part of the phosphoribosylformylglycinamidine synthase complex involved in the purines biosynthetic pathway. Catalyzes the ATP-dependent conversion of formylglycinamide ribonucleotide (FGAR) and glutamine to yield formylglycinamidine ribonucleotide (FGAM) and glutamate. The FGAM synthase complex is composed of three subunits. PurQ produces an ammonia molecule by converting glutamine to glutamate. PurL transfers the ammonia molecule to FGAR to form FGAM in an ATP-dependent manner. PurS interacts with PurQ and PurL and is thought to assist in the transfer of the ammonia molecule from PurQ to PurL.
  Evidence for the pathway: by sequence model
Step 1 of 2: Phosphoribosylformylglycinamidine synthase subunit PurQ, gene purQ (Nham_1635), UniProt Q1QMU3, EC 6.3.5.3, 3.5.1.2
  N(2)-formyl-N(1)-(5-phospho-beta-D-ribosyl)glycinamide + L-glutamine + ATP + H2O = 2-formamido-N(1)-(5-O-phospho-beta-D-ribosyl)acetamidine + L-glutamate + ADP + phosphate + H(+) [RHEA:17129]
  L-glutamine + H2O = L-glutamate + NH4(+) [RHEA:15889]
  Location: Cytoplasm
  Function: Part of the phosphoribosylformylglycinamidine synthase complex involved in the purines biosynthetic pathway. Catalyzes the ATP-dependent conversion of formylglycinamide ribonucleotide (FGAR) and glutamine to yield formylglycinamidine ribonucleotide (FGAM) and glutamate. The FGAM synthase complex is composed of three subunits. PurQ produces an ammonia molecule by converting glutamine to glutamate. PurL transfers the ammonia molecule to FGAR to form FGAM in an ATP-dependent manner. PurS interacts with PurQ and PurL and is thought to assist in the transfer of the ammonia molecule from PurQ to PurL.
  Evidence for the pathway: by sequence model
Step 2 of 2: Phosphoribosylformylglycinamidine cyclo-ligase, gene purM (Nham_2118), UniProt Q1QLI2, EC 6.3.3.1
  2-formamido-N(1)-(5-O-phospho-beta-D-ribosyl)acetamidine + ATP = 5-amino-1-(5-phospho-beta-D-ribosyl)imidazole + ADP + phosphate + H(+) [RHEA:23032]
  Location: Cytoplasm
  Evidence for the pathway: by sequence model
